SNARE complex (Stx4, Snap25, Vamp2)
Rattus norvegicus, CORUM

SNARE (N-ethylmaleimide-sensitive factor attachment protein receptor) complexes are responsible for membrane fusion in the secretory pathway.

Functions: vesicle fusion; synaptic vesicle transport; synaptic vesicle exocytosis
Cell line: brain
Purification: coimmunoprecipitation
Reference: PMID 15975093

Subunits (3):
- Snap25 (synaptosome associated protein 25): Synaptosomal-associated protein 25
- Stx4 (syntaxin 4): Syntaxin-4
- Vamp2 (vesicle-associated membrane protein 2): Vesicle-associated membrane protein 2
